One subsystem of OptFlux repository model iSR432, a genome-scale metabolic model of an organism that the file does not name: 5 reactions.

reaction | equation | compartment | EC | gene rule | PMID
_5-formethyltetrahydrofolatecyclo-ligase | 5-Formyltetrahydrofolate + ATP C10H12N5O13P3 → ADP C10H12N5O10P2 + 5,10-Methenyltetrahydrofolate + Phosphate | cytosol | 6.3.3.2 | - | -
methylenetetrahydrofolatedehydrogenase(NADP) | 5,10-Methylenetetrahydrofolate + NADP+ ⇌ 5,10-Methenyltetrahydrofolate + NADPH | cytosol | 1.5.1.5 | - | -
methenyltetrahydrofolatecyclohydrolase | H2O + 5,10-Methenyltetrahydrofolate ⇌ 10-Formyltetrahydrofolate + H+ | cytosol | 3.5.4.9 | - | -
formate-tetrahydrofolateligase | ATP C10H12N5O13P3 + Formate + 5,6,7,8-Tetrahydrofolate ⇌ 10-Formyltetrahydrofolate + ADP C10H12N5O10P2 + Phosphate | cytosol | 6.3.4.3 | - | -
_5,10-methylenetetrahydrofolatereductase(NADPH) | 2 H+ + 5,10-Methylenetetrahydrofolate + NADPH → 5-Methyltetrahydrofolate + NADP+ | cytosol | 1.5.1.20 | - | -

Subsystem: one carbon pool by folate